preaustinoid A (cpd40246) in ModelSEED biochemistry

formula C26H36O6, charge 0; SMILES C=C1[C@@]2(C)C[C@H]3[C@]4(C)CCC(=O)C(C)(C)[C@H]4CC[C@]3(C)[C@]1(C(=O)OC)C(=O)[C@@](C)(O)C2=O; InChIKey IRPHRMHQEPXQQF-RFMSQVAGSA-N

Synonyms: methyl (4aS,6aS,7R,9S,11R,12aS,12bS)-9-hydroxy-4,4,6a,9,11,12b-hexamethyl-13-methylidene-3,8,10-trioxotetradecahydro-7,11-methanocycloocta[a]naphthalene-7(2H)-carboxylate

ChEBI 69023

Formed in:
- O2 + 2-Oxoglutarate + berkeleyone A => H2O + CO2 + Succinate + preaustinoid A (rxn55799)
- O2 + 3 H+ + Donor-H2 + protoaustinoid B <=> H2O + Sulfur-Acceptors + preaustinoid A (rxn55807)
Consumed in:
- O2 + 2 H+ + Donor-H2 + preaustinoid A <=> H2O + Sulfur-Acceptors + preaustinoid A1 (rxn55804)
- 2 O2 + 2 2-Oxoglutarate + preaustinoid A => H2O + 2 CO2 + 2 Succinate + berkeleytrione (rxn55810)